xyloglucan degradation locus of Dysgonomonas gadei (PUL0067)

Experimentally studied polysaccharide utilization locus (dbCAN-PUL).
Substrate: xyloglucan
Direction: degradation
Organism: Dysgonomonas gadei
Genome: GL891979.1, 376649-402405
Loci: HMPREF9455_00294-HMPREF9455_00304
Evidence: bicinchoninic acid (BCA) reducing-sugar assay, enzyme product analysis, affinity gel electrophoresis, isothermal titration calorimetry
PMID: 31420336
CAZyme families: GH2,GH3,GH31_4,GH43_12|CBM91,GH5_4,GH95
Paper: Adaptation of Syntenic Xyloglucan Utilization Loci of Human Gut Bacteroidetes to Polysaccharide Side Chain Diversity. 31420336, Appl Environ Microbiol. 2019 Oct 1;85(20):e01491-19. doi: 10.1128/AEM.01491-19. Print 2019 Oct 15.

Genome sequencing has revealed substantial variation in the predicted abilities of individual species within animal gut microbiota to metabolize the complex carbohydrates comprising dietary fiber. At the same time, a currently limited body of functional studies precludes a richer understanding of how dietary glycan structures affect the gut microbiota composition and community dynamics. Here, using biochemical and biophysical techniques, we identified and characterized differences among recombinant proteins from syntenic xyloglucan utilization loci (XyGUL) of three Bacteroides and one Dysgonomonas species from the human gut, which drive substrate specificity and access to distinct polysaccharide side chains. Enzymology of four syntenic glycoside hydrolase family 5 subfamily 4 (GH5_4) endo-xyloglucanases revealed surprising differences in xyloglucan (XyG) backbone cleavage specificity, including the ability of some homologs to hydrolyze congested branched positions. Further, differences in the complement of GH43 alpha-l-arabinofuranosidases and GH95 alpha-l-fucosidases among syntenic XyGUL confer distinct abilities to fully saccharify plant species-specific arabinogalactoxyloglucan and/or fucogalactoxyloglucan. Finally, characterization of highly sequence-divergent cell surface glycan-binding proteins (SGBPs) across syntenic XyGUL revealed a novel group of XyG oligosaccharide-specific SGBPs encoded within select BacteroidesIMPORTANCE The catabolism of complex carbohydrates that otherwise escape the endogenous digestive enzymes of humans and other animals drives the composition and function of the gut microbiota. Thus, detailed molecular characterization of dietary glycan utilization systems is essential both to understand the ecology of these complex communities and to manipulate their compositions, e.g., to benefit human health. Our research reveals new insight into how ubiquitous members of the human gut microbiota have evolved a set of microheterogeneous gene clusters to efficiently respond to the structural variations of plant xyloglucans. The data here will enable refined functional prediction of xyloglucan utilization among diverse environmental taxa in animal guts and beyond.

Genes in order:

HMPREF9455_00294, 1-2502 (-): CAZyme, GH2
HMPREF9455_00295, 2638-4110 (-): CAZyme, GH5_4
HMPREF9455_00296, 4198-6009 (-): hypothetical protein
HMPREF9455_00297, 6066-7709 (-): transporter, TC 8.A.46.1.4
HMPREF9455_00298, 7722-10841 (-): transporter, TC 1.B.14.6.1
HMPREF9455_00299, 10897-13731 (-): CAZyme, GH31_4
HMPREF9455_00300, 13942-18057 (+): transcription factor, HTH_AraC,HTH_AraC,DBD-SUPERFAMILY + 0035607
HMPREF9455_00301, 18206-20566 (+): CAZyme, GH95
HMPREF9455_00302, 21183-21290 (+): hypothetical protein
HMPREF9455_00303, 21392-23596 (+): CAZyme, GH3
HMPREF9455_00304, 24165-25757 (+): CAZyme, GH43_12 + CBM91